Phenylpropanoid biosynthesis in Xylella fastidiosa
Subsystem of Oliveira2022 - GSM Model of the Xylella fastidiosa’s_iMS508 (BioModels MODEL2205020002), a genome-scale metabolic model of Xylella fastidiosa. It holds 1 reaction and 2 genes.

1. cis-beta-D-Glucosyl-2-hydroxycinnamate+H2O=>cis-2-Hydroxycinnamate+D-Glucose (R04998__perip), EC 3.2.1.21
   H2O + cis-beta-D-Glucosyl-2-hydroxycinnamate → cis-2-Hydroxycinnamate + D-Glucose  (periplasmic)
   Genes: B9J09_RS01915 or B9J09_RS10275

Genes: B9J09_RS01915, B9J09_RS10275